Possible Homo sapiens genes, matched automatically to the figure's text: EGF, EGFR, GRB2

Caption: Mitogen-activated protein kinase (MAPK)/extracellular signal-regulated kinase (ERK) pathway. The MAPK/ERK signaling pathway is activated by many different extracellular signals such as binding of growth factors (e.g., EGF) to its receptors (e.g., EGFR). Activated receptor tyrosine kinase phosphorylates and activates RAS family proteins through GRB2-SOS adaptor protein complex. Activated RAS protein, in turn, activates the serine/threonine kinase function of RAF proteins. RAF phosphorylates MEK, which phosphorylates and activates ERK, initiating the signal transduction of many genes involved in various cellular processes.
Paper: Comparative Aspects of BRAF Mutations in Canine Cancers. Hiroyuki Mochizuki, et al. Vet Sci. 2015 Sep;2(3):231-245. PMC5644641, F1
Pathway figure: Mitogen-activated protein kinase (MAPK)/extracellular signal-regulated kinase (ERK) pathway
